Regulon: SCO3361 regulon
Organism: Streptomyces coelicolor A3(2)
Source: Abasy Atlas

Activated targets (5):
- SCO1541, regulator: weak evidence
- amfC (SCO4184): strong evidence
- SCO3362: strong evidence
- whiB (SCO3034), sporulation regulatory protein: weak evidence
- actII-4 (SCO5085), actinorhodin cluster activator protein: strong evidence

Repressed targets (1):
- SCO3361: strong evidence
